Compound: Linderalactone
KEGG compound C17425

[Properties]
  Formula: C15H16O3
  Exact mass: 244.1099
  Mol weight: 244.28

[Cross-references]
  CAS: 728-61-0
  PubChem: 96023775
  ChEBI: 69074
  KNApSAcK: C00012350 C00012351
  NIKKAJI: J13.789H
